Automatic matches of the figure's words to Homo sapiens gene names (unchecked): FGFR1, FGFR2, GRB2

Caption: Full red arrows show the ERK signaling pathway that we established in HUVEC. The grey box indicates where the target of COB223 is located.
Paper: A new chemical inhibitor of angiogenesis and tumorigenesis that targets the VEGF signaling pathway upstream of Ras. Agnès Desroches-Castan, et al. Oncotarget. 2015 Mar 10;6(7):5382-5411. PMC4467156, Figure 12
Pathway figure: New chemical inhibitor of angiogenesis and tumorigenesis that targets the VEGF signaling pathway upstream of Ras
